# PLP2
Organism: Homo sapiens
Identifier: Q04941
Protein name: Proteolipid protein 2

Regulation collected from pathway and interaction resources:
1. hsa-miR-765 targets the mRNA of PLP2 [miRTarBase; PMID 33859750, 37495419]
2. hsa-miR-124-3p targets the mRNA of PLP2 [miRTarBase; PMID 33859750]
3. hsa-miR-150 targets the mRNA of PLP2 [miRTarBase; PMID 33859750]
4. hsa-miR-7-5p targets the mRNA of PLP2 [miRTarBase; PMID 33859750]
5. Binding partners, no direction known: CCR1 [HINT, HPRD, InnateDB, IntAct, Lit-BM-17, SPIKE; PMID 15474493, 33961781, 17145710]; DLGAP4 [HPRD, SPIKE; PMID 16169070]; ELP1 [HPRD, InnateDB, SPIKE; PMID 16169070]; PLP2 [HPRD, MPPI; PMID 9124532]; TMPRSS2 [HuRI, IntAct; PMID 32296183]

Intercellular roles and location: intracellular, ion channel, transmembrane, transporter